dihydroguaiaretic acid
Homo sapiens, Comparative Toxicogenomics Database, MeSH C015816

Dihydroguaiaretic acid results in decreased phosphorylation of protein:
- AKT1, MTOR, PIK3CA (PMID 37879505)

Dihydroguaiaretic acid results in increased expression of protein:
- BAX (PMID 37879505)

Effects on cell and tissue processes:
- dihydroguaiaretic acid results in increased negative regulation of cell growth, in HCT116 Cells, HT29 Cells (PMID 37879505)
- dihydroguaiaretic acid results in increased positive regulation of apoptotic process, in HCT116 Cells, HT29 Cells (PMID 37879505)
